MNXR115681: alcohol dehydrogenase [NAD(P)(+)]

Reaction: NAD(P) + an alcohol = NAD(P)H + an aldehyde
Not balanced or not checked.
Compounds:
- NAD(P) (MNXM137; metacycM:NAD-P-OR-NOP), C21H25N7O14P2*, charge -1, SMILES [*]O[C@@H]1[C@H](O)[C@@H](COP(=O)([O-])OP(=O)([O-])OC[C@H]2O[C@@H]([N+]3=CC=CC(C(N)=O)=C3)[C@H](O)[C@@H]2O)O[C@H]1N1C=NC2=C(N)N=CN=C21
- an alcohol (MNXM730846; metacycM:Alcohols), H4O*, charge 0, SMILES [H]O[*]([H])([H])[H]
- NAD(P)H (MNXM162231; metacycM:NADH-P-OR-NOP), C21H26N7O14P2*, charge -2, SMILES [*]O[C@@H]1[C@H](O)[C@@H](COP(=O)([O-])OP(=O)([O-])OC[C@H]2O[C@@H](N3C=CCC(C(N)=O)=C3)[C@H](O)[C@@H]2O)O[C@H]1N1C=NC2=C1N=CN=C2N
- an aldehyde (MNXM277; chebi:17478), CHO*, charge 0, SMILES [*]C=O
EC numbers: 1.1.1.71 (alcohol dehydrogenase [NAD(P)(+)])

The same reaction in each source database:
- MetaCyc ALCOHOL-DEHYDROGENASE-NADP+-RXN: an alcohol + NAD(P)+ <= an aldehyde + NAD(P)H + H+
